Maneb
Drosophila melanogaster, Comparative Toxicogenomics Database, MeSH D008344

Maneb results in increased expression of mRNA:
- Hsp22 (PMID 16083854)
